# hsa-miR-4700-5p

Organism: Mus musculus
Source: miRTarBase
Content: experimentally tested microRNA to target interactions; genes are those of the organism named

Weak evidence from HITS-CLIP聽, PMID 24038734 (1):
- Tbc1d13 (TBC1 domain family, member 13)
